Organism: Homo sapiens
Source: PhosphoSitePlus regulatory sites

Modified sites with a known effect (5):
- Y15 phosphorylation: EDLDELHyQDTDSDV | function: protein stabilization; molecular association, regulation | protein binding: VHL (disrupted) | PMID 27090638
- T515 phosphorylation: QKYSMDNtPHTPTPF | domain Cmyb_C | function: molecular association, regulation; protein conformation | process: transcription, induced | other binding: DNA (induced) | PMID 35926712
- T518 phosphorylation: SMDNTPHtPTPFKNA | domain Cmyb_C | function: molecular association, regulation; protein conformation | process: transcription, induced | other binding: DNA (induced) | PMID 35926712
- T520 phosphorylation: DNTPHTPtPFKNALE | domain Cmyb_C | function: molecular association, regulation; protein conformation | process: transcription, induced | other binding: DNA (induced) | PMID 35926712
- S577 phosphorylation: RKPGLRRsPIKKVRK | domain Cmyb_C | function: molecular association, regulation; protein conformation; phosphorylation | process: cell cycle regulation; transcription, induced | protein binding: PIN1 (induced); B-Myb (disrupted) | other binding: DNA (disrupted) | note: primes for phosphorylation at T487 | PMID 32979888

Protein: MYBL2 (MYB proto-oncogene like 2)
Protein type: DNA-binding; Motility/polarity/chemotaxis; Transcription factor
UniProt: P10244
